(4S)-4-phosphodecanoyl-CoA = (2E)-decenoyl-CoA + phosphate
Rhea reaction RHEA:88291

Left side:
- (4S)-4-phosphodecanoyl-CoA [(4S)-phosphodecanoyl-CoA(6−)]: CHEBI:747824; formula C31H49N7O21P4S, charge -6
Right side:
- (2E)-decenoyl-CoA [trans-dec-2-enoyl-CoA(4−)]: CHEBI:61406; formula C31H48N7O17P3S, charge -4; SMILES CCCCCCC/C=C/C(=O)SCCNC(=O)CCNC(=O)[C@H](O)C(C)(C)COP(=O)([O-])OP(=O)([O-])OC[C@H]1O[C@@H](n2cnc3c(N)ncnc32)[C@H](O)[C@@H]1OP(=O)([O-])[O-]
- phosphate [hydrogenphosphate]: CHEBI:43474; formula HO4P, charge -2; SMILES O=P([O-])([O-])O
Status: approved, chemically balanced.

Literature: PMID:39174697
